1-tetradecanoyl-sn-glycero-3-phosphocholine + H2O = 1-tetradecanoyl-sn-glycerol 3-phosphate + choline + H(+)
Rhea reaction RHEA:38983

Left side:
- 1-tetradecanoyl-sn-glycero-3-phosphocholine [1-myristoyl-sn-glycero-3-phosphocholine]: CHEBI:64489; formula C22H46NO7P, charge 0; SMILES CCCCCCCCCCCCCC(=O)OC[C@@H](O)COP(=O)([O-])OCC[N+](C)(C)C
- H2O [water]: CHEBI:15377; formula H2O, charge 0; SMILES O
Right side:
- 1-tetradecanoyl-sn-glycerol 3-phosphate [1-myristoyl-sn-glycerol 3-phosphate(2−)]: CHEBI:72683; formula C17H33O7P, charge -2; SMILES CCCCCCCCCCCCCC(=O)OC[C@@H](O)COP(=O)([O-])[O-]
- choline: CHEBI:15354; formula C5H14NO, charge 1; SMILES C[N+](C)(C)CCO
- H(+) [hydron]: CHEBI:15378; formula H, charge 1; SMILES [H+]
Reaction SMILES (left to right): [H][C@@](O)(COC(=O)CCCCCCCCCCCCC)COP(=O)([O-])OCC[N+](C)(C)C.[H]O[H]>>CCCCCCCCCCCCCC(=O)OC[C@@H](O)COP(=O)([O-])[O-].C[N+](C)(C)CCO.[H+]
Status: approved, chemically balanced.
Specific form of: a 1-acyl-sn-glycero-3-phosphocholine + H2O = a 1-acyl-sn-glycero-3-phosphate + choline + H(+) (RHEA:38995)

Enzymes curated in Swiss-Prot (4 proteins, 4 organisms):
- Homo sapiens (Human): ENPP2, Autotaxin (Q13822; physiological direction left-to-right; experimental; PMID:12176993, PMID:21240271)
- Rattus norvegicus (Rat): Enpp2, Autotaxin (Q64610; physiological direction left-to-right; experimental; PMID:12176993)
- Bos taurus (Bovine): ENPP2, Autotaxin (A1A4K5; physiological direction left-to-right; by similarity)
- Mus musculus (Mouse): Enpp2, Autotaxin (Q9R1E6; physiological direction left-to-right; by similarity)

Literature: PMID:12176993, PMID:21240271
